A drug

[Properties]
Formula: C29H34Cl2N6O3S2
Exact mass: 648.1511
Mol weight: 649.66

[Efficacy]
Antithrombocytopenia, Thrombopoietin receptor agonist

[Targets]
MPL (TPOR, CD110)

[Pathways of the targets]
Cytokine-cytokine receptor interaction (hsa04060)
JAK-STAT signaling pathway (hsa04630)

[Metabolism]
Enzyme: CYP3A4, CYP2C9

[Class]
Metabolizing enzyme substrate
DG01642  CYP2C9 substrate
DG01633  CYP3A/CYP3A4 substrate
DG02913  CYP3A4 substrate

The drug described above: Avatrombopag (USAN/INN)
KEGG drug D10306

[Classification]
Anatomical Therapeutic Chemical (ATC) classification > B BLOOD AND BLOOD FORMING ORGANS > B02 ANTIHEMORRHAGICS > B02B VITAMIN K AND OTHER HEMOSTATICS > B02BX Other systemic hemostatics > B02BX08 Avatrombopag
Drug groups > Metabolizing enzyme substrate > DG01642  CYP2C9 substrate > DG01976  Avatrombopag
Drug groups > Metabolizing enzyme substrate > DG01633  CYP3A/CYP3A4 substrate > DG02913  CYP3A4 substrate > DG01976  Avatrombopag
Target-based classification of drugs > Signaling molecules and receptors > Cytokine receptors > CSF and other factor receptors > MPL (TPOR, CD110)
Drug metabolizing enzymes and transporters [br08309.html] > Drug metabolizing enzymes

[Comment]
ATC code: B02BX08
Chemical structure group: DG01976
Product (DG01976): D10307<JP/US>

[Cross-references]
CAS: 570406-98-3
PubChem: 163312337
